JNK cascade ( Toll-like receptor signaling pathway (through ECSIT, MEKK1, MKKs, JNK cascade) )
Source: INOH, through Pathway Commons. Organism: Homo sapiens.
Pathway Commons derived these pairs by rule from the database's reactions. Any PMIDs belong to those reactions, and may not test the pair. Where INOH names a whole class, such as kinases, every member is listed, tested or not.

Relations between its molecules:
MAP2K2 changes the state of MAPK10 [PMID 11094261, 11460167, 12217523, 12461567, 12620219, 14665666 and 2 more].
MAP2K3 changes the state of MAPK10 [PMID 11460167, 12217523, 12620219, 14665666].
MAP2K4 changes the state of MAPK10 [PMID 8878481, 9162092, 9362518, 10318845, 10748139, 11062067 and 69 more]; MAPK8 [PMID 7600581, 7600582, 7652575, 7839144, 7992057, 8137421 and 302 more]; MAPK9 [PMID 7600581, 7600582, 7992057, 8878481, 9162092, 9305638 and 123 more].
MAP2K7 changes the state of MAPK8 [PMID 7839144, 8137421, 8878481, 9162092, 9312068, 9362518 and 250 more].
MAPK10 changes the state of JUN [PMID 7600582, 7992057, 9184210, 9305638, 9315636, 9407028 and 28 more].
MAPK8 changes the state of JUN [PMID 1496019, 1922387, 7600582, 7652575, 7737130, 7744008 and 198 more].
MAPK9 changes the state of JUN [PMID 1496019, 1922387, 7486667, 7600582, 7737130, 7744008 and 178 more].
Each of MAP2K1, MAP2K2 controls phosphorylation of MAPK10, MAPK8, MAPK9 [PMID 11094261, 11460167, 12217523, 12461567, 12620219, 14665666 and 2 more].
Each of MAP2K3, MAP2K5 controls phosphorylation of MAPK10, MAPK8, MAPK9 [PMID 11460167, 12217523, 12620219, 14665666].
MAP2K4 controls phosphorylation of MAPK10 [PMID 8878481, 9162092, 9362518, 10318845, 10748139, 11062067 and 68 more]; MAPK8 [PMID 7600581, 7600582, 7652575, 7839144, 7992057, 8137421 and 301 more]; MAPK9 [PMID 7600581, 7600582, 7992057, 8878481, 9162092, 9305638 and 122 more].
MAP2K6 controls phosphorylation of MAPK10, MAPK9 [PMID 11274345, 11460167, 12217523, 12620219, 14665666]; MAPK8 [PMID 7600581, 7600582, 7652575, 8805275, 8910292, 9108083 and 23 more].
MAP2K7 controls phosphorylation of MAPK10 [PMID 8878481, 9162092, 9362518, 10318845, 10748139, 11062067 and 53 more]; MAPK8 [PMID 7839144, 8137421, 8878481, 9162092, 9312068, 9362518 and 249 more]; MAPK9 [PMID 8878481, 9162092, 9362518, 10318845, 10748139, 11062067 and 94 more].
MAPK10 controls phosphorylation of JUN [PMID 7600582, 7992057, 9184210, 9305638, 9315636, 9407028 and 28 more].
MAPK8 controls phosphorylation of JUN [PMID 1496019, 1922387, 7600582, 7652575, 7737130, 7744008 and 188 more].
MAPK9 controls phosphorylation of JUN [PMID 1496019, 1922387, 7486667, 7600582, 7737130, 7744008 and 178 more].

Genes (11): JUN, MAP2K1, MAP2K2, MAP2K3, MAP2K4, MAP2K5, MAP2K6, MAP2K7, MAPK10, MAPK8, MAPK9